triphenylmethane
Homo sapiens, Comparative Toxicogenomics Database, MeSH C046945

Triphenylmethane results in increased activity of protein:
- NR1I3 (PMID 28927721)
